Organism: Acidiphilium cryptum (strain JF-5)

Member: Glycogen synthase, gene glgA (Acry_0132), UniProt A5FUS8, EC 2.4.1.21
  [(1->4)-alpha-D-glucosyl](n) + ADP-alpha-D-glucose = [(1->4)-alpha-D-glucosyl](n+1) + ADP + H(+) [RHEA:18189]
  Evidence for the pathway: by sequence model

Pathway: glycogen biosynthesis (glycan biosynthesis) in Acidiphilium cryptum (strain JF-5).
